Curated chemical-gene interactions, Comparative Toxicogenomics Database (part 1 of 2)
Organism: Homo sapiens

The compound results in increased expression of mRNA:
- ADAM8, AFF4, ALOX5, ANKIB1, ARNT2, CAPN8, CDC42BPA, CDKN2B, CYP20A1, ENOX2, EXOC5, HOXC13, KDM1B, KDSR, LAMA3, MAOA, MCM9, MEX3B, MIA3, MON2, MYSM1, NFAT5, NPLOC4, NUP58, OTOA, OVOL1, PCK1, PHF21A, PLAA, PRRG1, PSPN, RNF38, SERPINB8, SERPINB9, SETBP1, SLC9A1, SNRK, STAMBPL1, STEAP2, TFPI2, TLL2, TRAPPC6B, UBR2, UBR4, UPP1, WFIKKN2, ZMYM5, ZNF320, ZNF660, ZSCAN4 (PMID 26615145)
- ADAMTS18, ATM, CLN8, DDIT4, IL13RA2, IL33R, MALAT1, MAX, MGAT5B, MMP1, MRGPRX1, SEL1L3, SLC6A9, TNFSF9, VEGFA, YWHAE, YWHAEP1 (PMID 30090376)
- ALOX12B, CCL5, EDEM3, GPR84, MMP3, NLRP3, NPVF, SLC26A1, SPRR1A (PMID 28108160)
- DNMT1, DNMT3A, DNMT3B, EZH2, HDAC1, HDAC3, PRMT5 (PMID 29054638)
- ADCY10P1, GPX2, OR2T4, SDS, SFRP4 (PMID 26159488)
- BBC3, BIRC5, CDKN1A, GADD45A, TP53 (PMID 29705383)
- CCND1, MMP7, S100A4, SNAI1, SNAI2 (PMID 22677888)
- AIFM2, EGR1, FADD, FOS (PMID 26722802)
- COL1A1, ITGA5, VIM (PMID 22902829)
- CYP26A1, RARB, RARG (PMID 15589975)
- SUMO1, SUMO3, UBE2I (PMID 30426790)
- CCN5, GREB1 (PMID 23384675)
- CXCL8, IL6 (PMID 26714676)
- MMP9, PTP4A3 (PMID 32044604)
- NCF1, NOS3 (PMID 28273962)
- PGR, TFF1 (PMID 16242299)
- CYP2B6 (PMID 22515965)
- CYP3A4 (PMID 12417264)
- MIR22 (PMID 28161397)
- TERT (PMID 15832825)
- UGT1A1 (PMID 24343343)

The compound results in decreased expression of mRNA:
- ALDOA, ALPK3, CAMK2B, CGB5, CYP8B1, DOK5, H2BW1, H4C14, KRT72, MAOA, MEX3D, MYO3A, NRAP, OR51D1, OR5B12, OR8B2, PAX1, PHLDA1, PIANP, PRDX3, PREX2, SAP30L, SOX9, TLR7, TPH1, WNT7B, ZNF676, ZNF99 (PMID 26615145)
- ACTB, APAF1, BRCA2, CARD14, CCNE2, CDK6, E2F1, ERBB2, ERG, FANCD2, FGF4, FGFR3, HDAC2, KCNMA1, PARG, SATB2, SEMA3A, SKP2, SMAD2, TGFB2, TGFBR3, USP47, VPS25 (PMID 30090376)
- ADH1A, ADH1B, ADH4, AFM, CNGA1, CPA3, CPS1, CYP2E1, CYP7A1, FAM99A, G6PC1, GARIN2, GNMT, HAO2, HMGCS2, LINC00052, LIPI, OR2U1P, SLC22A7, SLC2A2, SLC38A4, SPATA31J1 (PMID 26159488)
- AHCTF1, GJA1, LAMA4, LPAR6, MAP2K4, MON2, NPL, PPP1R12A, PXN, RAP2A, ROCK2, SPIN4, ZNF518A (PMID 28108160)
- PCK1, PCK2, PDK2, PKLR (PMID 31520823)
- API5, HTT, XRCC5 (PMID 26722802)
- CDKN1B, MMP2, TIMP3 (PMID 34856488)
- PIK3R1, PIK3R2, SPRED1 (PMID 32044604)
- AR, PGR (PMID 33728745)
- HDAC4, HDAC6 (PMID 29054638)
- NR1I2, NR1I3 (PMID 28673560)
- PCNA, XRCC2 (PMID 29705383)
- SLC10A1, SLC22A1 (PMID 24464585)
- SRF, STAG2 (PMID 28161397)
- ALB (PMID 22902829)
- BIRC5 (PMID 26714676)
- CDH1 (PMID 22677888)
- ESR1 (PMID 15261991)

The compound results in increased expression of protein:
- ACIN1, ADRA1A, BAZ1A, BRPF1, CLASRP, ESPN, H1-2, KMT5A, LRRFIP2, MORC2, MYO5A, NEB, PYGM, SPATA31H1 (PMID 26615145)
- DNMT1, DNMT3A, DNMT3B, HDAC1, HDAC3 (PMID 29054638)
- ATM, BAX, BRCA2, FANCD2 (PMID 29705383)
- PTP4A3, SNAI2, TWIST1, ZEB2 (PMID 32413665)
- APAF1, CASP3, CYCS (PMID 36513242)
- FN1, LEF1, VIM (PMID 22677888)
- GPRIN1, PKD1L1, TTLL1 (PMID 26722802)
- CYP2B6, CYP3A4 (PMID 15548381)
- HK2, PFKP (PMID 36753968)
- BCL2 (PMID 10821422)
- HSPA5 (PMID 16884889)
- LAMC1 (PMID 34856488)
- MMP3 (PMID 28108160)

The compound results in decreased expression of protein:
- CORO1A, CSF3, GP9, MIPOL1, MIR3667HG, MSGN1, PCCA, SDK2, ZNF224, ZNF451 (PMID 26722802)
- CTNNB1, GJA1, LAMC1, PTK2 (PMID 28108160)
- ADH4, CYP2E1 (PMID 28673560)
- BCL2, CDK6 (PMID 29705383)
- HDAC4, HDAC6 (PMID 29054638)
- HSP90B1, HSPB1 (PMID 16884889)
- SMAD7, TIMP3 (PMID 34856488)
- ACE2 (PMID 36513242)
- CDH1 (PMID 22677888)
- PCK2 (PMID 31520823)
- SRF (PMID 28161397)
- ZNF616 (PMID 26615145)

The compound results in increased activity of protein:
- CASP3, NFKB1 (PMID 17189834)
- CASP7, NR1I3 (PMID 20361990)
- ESR1, ESR2 (PMID 15064155)
- CAT (PMID 34856488)
- CYP19A1 (PMID 16996190)
- CYP2B6 (PMID 24832206)
- NR1I2 (PMID 12417264)

The compound results in increased phosphorylation of protein:
- AKT1, MAPK1, MAPK3, NFKBIA, PIK3R1 (PMID 32044604)
- SMAD2, SMAD3 (PMID 34856488)
- JUN (PMID 15888667)
- PTK2 (PMID 22677888)

The compound binds to protein:
- ESR1, PGR (PMID 14579009)
- GABRB1, GABRB3 (PMID 11489356)
- ABCB1 (PMID 8917702)
- GABRR1 (PMID 11879973)
- SUMO1 (PMID 30426790)

The compound results in decreased activity of protein:
- ABCC2, ABCG2, SLC22A1 (PMID 24464585)
- ABCB1 (PMID 21783720)
- CYP1A1 (PMID 11358810)
- CYP3A4 (PMID 24832206)

The compound affects the expression of mRNA:
- ATM, BRCA1, BRCA2, FANCD2 (PMID 29705383)

The compound results in increased secretion of protein:
- CXCL8, IL6 (PMID 26714676)

The compound affects the expression of protein:
- FN1 (PMID 22902829)
- MMP3 (PMID 34856488)

The compound affects the localization of protein:
- SNAI1, SNAI2 (PMID 22677888)

The compound metabolite results in decreased activity of protein:
- ABCB1 (PMID 23169446)

The compound affects the activity of protein:
- AKR1D1 (PMID 39988211)

The compound results in decreased expression of:
- CDK6 (PMID 26714676)

The compound results in decreased secretion of protein:
- COL1A1 (PMID 16475185)

The compound results in increased expression of:
- MIR429 (PMID 36513242)

The compound results in decreased expression of protein modified form:
- PTK2 (PMID 28108160)

The compound results in decreased phosphorylation of protein:
- RB1 (PMID 26714676)

Interactions in context:
- ABCB1 protein results in decreased susceptibility to the compound (PMID 8917702)
- ABCB1 protein results in increased export of the compound (PMID 8917702)
- Diazinon promotes the reaction [the compound inhibits the reaction [ABCB1 protein results in increased transport of calcein AM]] (PMID 21783720)
- Diazinon promotes the reaction [the compound results in decreased activity of ABCB1 protein] (PMID 21783720)
- [the compound co-treated with Verapamil] inhibits the reaction [ABCB1 protein results in increased transport of calcein AM] (PMID 21783720)
- [the compound co-treated with Verapamil] results in decreased activity of ABCB1 protein (PMID 21783720)
- the compound inhibits the reaction [ABCB1 protein results in increased export of Doxorubicin] (PMID 8917702)
- the compound inhibits the reaction [ABCB1 protein results in increased transport of calcein AM] (PMID 21783720)
- the compound inhibits the reaction [phosalone inhibits the reaction [ABCB1 protein results in increased transport of calcein AM]] (PMID 21783720)
- the compound inhibits the reaction [phosalone results in decreased activity of ABCB1 protein] (PMID 21783720)
- the compound promotes the reaction [propiconazole inhibits the reaction [ABCB1 protein results in increased transport of calcein AM]] (PMID 21783720)
- the compound promotes the reaction [propiconazole results in decreased activity of ABCB1 protein] (PMID 21783720)
- phosalone inhibits the reaction [the compound inhibits the reaction [ABCB1 protein results in increased transport of calcein AM]] (PMID 21783720)
- phosalone inhibits the reaction [the compound results in decreased activity of ABCB1 protein] (PMID 21783720)
- propiconazole promotes the reaction [the compound inhibits the reaction [ABCB1 protein results in increased transport of calcein AM]] (PMID 21783720)
- propiconazole promotes the reaction [the compound results in decreased activity of ABCB1 protein] (PMID 21783720)
- [the compound co-treated with Tetrachlorodibenzodioxin] results in decreased expression of ABCC9 mRNA (PMID 26159488)
- the compound inhibits the reaction [Tetrachlorodibenzodioxin results in decreased expression of ABCD2 mRNA] (PMID 26159488)
- [the compound co-treated with Tetrachlorodibenzodioxin] results in decreased expression of ABCG8 mRNA (PMID 26159488)
- the compound inhibits the reaction [Tetrachlorodibenzodioxin results in decreased expression of ABI3BP mRNA] (PMID 26159488)
- [the compound co-treated with Tetrachlorodibenzodioxin] results in increased expression of ADAM12 mRNA (PMID 26159488)
- [the compound co-treated with Tetrachlorodibenzodioxin] results in decreased expression of ADH1A mRNA (PMID 26159488)
- [the compound co-treated with Tetrachlorodibenzodioxin] results in decreased expression of ADH1B mRNA (PMID 26159488)
- [the compound co-treated with Tetrachlorodibenzodioxin] results in decreased expression of ADH1B protein (PMID 26159488)
- the compound promotes the reaction [Tetrachlorodibenzodioxin results in decreased expression of ADH1B protein] (PMID 26159488)
- [the compound co-treated with Tetrachlorodibenzodioxin] results in decreased expression of ADH1C mRNA (PMID 26159488)
- [the compound co-treated with Tetrachlorodibenzodioxin] results in decreased expression of ADH4 mRNA (PMID 26159488)
- the compound promotes the reaction [Tetrachlorodibenzodioxin results in decreased expression of ADH4 mRNA] (PMID 28673560)
- Tetrachlorodibenzodioxin promotes the reaction [the compound results in decreased expression of ADH4 mRNA] (PMID 28673560)
- [the compound co-treated with Tetrachlorodibenzodioxin] results in decreased expression of ADH6 mRNA (PMID 26159488)
- [the compound co-treated with Tetrachlorodibenzodioxin] results in decreased expression of AFM mRNA (PMID 26159488)
- [the compound co-treated with Tetrachlorodibenzodioxin] results in decreased expression of AGXT2 mRNA (PMID 26159488)
- [the compound co-treated with Tetrachlorodibenzodioxin] results in decreased expression of AHSG mRNA (PMID 26159488)
- 2-(4-morpholinyl)-8-phenyl-4H-1-benzopyran-4-one inhibits the reaction [the compound results in increased phosphorylation of AKT1 protein] (PMID 32044604)
- [the compound co-treated with Tetrachlorodibenzodioxin] results in increased expression of ALDH3A1 mRNA (PMID 26159488)
- [the compound co-treated with Tetrachlorodibenzodioxin] results in decreased expression of ALDOB mRNA (PMID 26159488)
- [the compound co-treated with Tetrachlorodibenzodioxin] results in increased expression of ALPP mRNA (PMID 26159488)
- [the compound co-treated with Tetrachlorodibenzodioxin] results in decreased expression of ANG mRNA (PMID 26159488)
- [the compound co-treated with Tetrachlorodibenzodioxin] results in decreased expression of ANGPTL5 mRNA (PMID 26159488)
- [the compound co-treated with Tetrachlorodibenzodioxin] results in decreased expression of ANXA13 mRNA (PMID 26159488)
- [the compound co-treated with Tetrachlorodibenzodioxin] results in decreased expression of AQP9 mRNA (PMID 26159488)
- Dihydrotestosterone inhibits the reaction [the compound results in increased activity of AR protein] (PMID 15064155)
- the compound inhibits the reaction [[6-fluorotestosterone co-treated with Norgestrel] binds to and results in increased activity of AR protein] (PMID 33049310)
- the compound inhibits the reaction [Dihydrotestosterone results in increased expression of AR mRNA] (PMID 21310686)
- the compound inhibits the reaction [Metribolone results in increased activity of AR protein] (PMID 18324785)
- [the compound co-treated with Tetrachlorodibenzodioxin] results in decreased expression of ARG1 mRNA (PMID 26159488)
- [the compound co-treated with Tetrachlorodibenzodioxin] results in increased expression of ARMC9 mRNA (PMID 26159488)
- [the compound co-treated with Tetrachlorodibenzodioxin] results in increased expression of ARSI mRNA (PMID 26159488)
- 2-morpholin-4-yl-6-thianthren-1-yl-pyran-4-one inhibits the reaction [the compound affects the expression of ATM mRNA] (PMID 29705383)
- [the compound co-treated with Tetrachlorodibenzodioxin] results in decreased expression of BBOX1 mRNA (PMID 26159488)
- [the compound co-treated with Tetrachlorodibenzodioxin] results in decreased expression of BDH1 mRNA (PMID 26159488)
- 2-morpholin-4-yl-6-thianthren-1-yl-pyran-4-one inhibits the reaction [the compound affects the expression of BRCA1 mRNA] (PMID 29705383)
- 2-morpholin-4-yl-6-thianthren-1-yl-pyran-4-one inhibits the reaction [the compound affects the expression of BRCA2 mRNA] (PMID 29705383)
- [the compound co-treated with Tetrachlorodibenzodioxin] results in increased expression of CA12 mRNA (PMID 26159488)
- [the compound co-treated with Tetrachlorodibenzodioxin] results in decreased expression of CALML4 mRNA (PMID 26159488)
- benzoylcarbonyl-aspartyl-glutamyl-valyl-aspartyl-fluoromethyl ketone inhibits the reaction [the compound results in increased activity of CASP3 protein] (PMID 20361990)
- MIR22 mRNA affects the reaction [the compound results in increased activity of CASP3 protein] (PMID 28161397)
- MIR22 mRNA affects the reaction [the compound results in increased expression of CASP3 mRNA] (PMID 28161397)
- benzoylcarbonyl-aspartyl-glutamyl-valyl-aspartyl-fluoromethyl ketone inhibits the reaction [the compound results in increased activity of CASP7 protein] (PMID 20361990)
- Acetylcysteine inhibits the reaction [the compound results in increased activity of CAT protein] (PMID 34856488)
- [the compound co-treated with Tetrachlorodibenzodioxin] results in decreased expression of CCIN mRNA (PMID 26159488)
- [the compound co-treated with Tetrachlorodibenzodioxin] results in increased expression of CCL20 mRNA (PMID 26159488)
- ESR1 protein inhibits the reaction [the compound results in increased expression of CCN5 mRNA] (PMID 23384675)
- [the compound co-treated with Tetrachlorodibenzodioxin] results in increased expression of CCNE2 mRNA (PMID 26159488)
- [the compound co-treated with Tetrachlorodibenzodioxin] results in decreased expression of CDC20B mRNA (PMID 26159488)
- [the compound co-treated with Tetrachlorodibenzodioxin] results in increased expression of CDC6 mRNA (PMID 26159488)
- [the compound co-treated with Tetrachlorodibenzodioxin] results in increased expression of CDCA7 mRNA (PMID 26159488)
- the compound inhibits the reaction [CDH1 protein binds to CTNNB1 protein] (PMID 22902829)
- LY2109761 inhibits the reaction [the compound results in decreased expression of CDH1 protein] (PMID 32413665)
- [the compound co-treated with Tetrachlorodibenzodioxin] results in decreased expression of CFHR2 mRNA (PMID 26159488)
- [the compound co-treated with Tetrachlorodibenzodioxin] results in decreased expression of CFHR3 mRNA (PMID 26159488)
- [the compound co-treated with Tetrachlorodibenzodioxin] results in decreased expression of CIDEB mRNA (PMID 26159488)
- the compound inhibits the reaction [Tetrachlorodibenzodioxin results in decreased expression of CIDEC mRNA] (PMID 26159488)
- the compound inhibits the reaction [Tetrachlorodibenzodioxin results in decreased expression of CLEC4E mRNA] (PMID 26159488)
- Tetrachlorodibenzodioxin inhibits the reaction [the compound results in decreased expression of CNGA1 mRNA] (PMID 26159488)
- Tetrachlorodibenzodioxin inhibits the reaction [the compound results in decreased expression of CPA3 mRNA] (PMID 26159488)
- [the compound co-treated with Tetrachlorodibenzodioxin] results in decreased expression of CPS1 mRNA (PMID 26159488)
- the compound results in increased expression of and affects the localization of CTNNB1 protein (PMID 22677888)
- MIR22 mRNA affects the reaction [the compound results in increased expression of CXCL8 mRNA] (PMID 28161397)
- [the compound co-treated with Tetrachlorodibenzodioxin] results in increased expression of CYP1A1 mRNA (PMID 26159488)
- the compound inhibits the reaction [Tetrachlorodibenzodioxin results in increased activity of CYP1A1 protein] (PMID 11358810)
- the compound inhibits the reaction [Tetrachlorodibenzodioxin results in increased expression of CYP1A1 mRNA] (PMID 11358810)
- AGN 193109 inhibits the reaction [the compound results in increased expression of CYP26A1 mRNA] (PMID 15589975)
- [the compound co-treated with Tetrachlorodibenzodioxin] results in decreased expression of CYP2A13 mRNA (PMID 26159488)
- [the compound co-treated with Tetrachlorodibenzodioxin] results in decreased expression of CYP2A6 mRNA (PMID 26159488)
- [the compound co-treated with Tetrachlorodibenzodioxin] results in decreased expression of CYP2A7 mRNA (PMID 26159488)
- [Atrazine co-treated with Chlorpyrifos co-treated with the compound] results in increased expression of CYP2B6 mRNA (PMID 22515965)
- CYP2B6 protein affects the metabolism of the compound (PMID 16581944, 16855053)
- [the compound co-treated with Methoxychlor] results in decreased activity of CYP2B6 protein (PMID 24832206)
- [the compound co-treated with NR1I2 protein] results in increased expression of CYP2B6 mRNA (PMID 20361990)
- [the compound results in increased activity of NR1I3 protein] which results in increased expression of CYP2B6 mRNA (PMID 20361990)
- ESR1 mRNA promotes the reaction [the compound results in increased expression of CYP2B6 mRNA] (PMID 28673560)
- Ticlopidine inhibits the reaction [CYP2B6 protein affects the metabolism of the compound] (PMID 16855053)
- [the compound co-treated with Tetrachlorodibenzodioxin] results in decreased expression of CYP2E1 mRNA (PMID 26159488)
- the compound promotes the reaction [Tetrachlorodibenzodioxin results in decreased expression of CYP2E1 mRNA] (PMID 28673560)
- Tetrachlorodibenzodioxin promotes the reaction [the compound results in decreased expression of CYP2E1 mRNA] (PMID 28673560)
- [Atrazine co-treated with Chlorpyrifos co-treated with the compound] results in increased expression of CYP3A4 protein (PMID 22515965)
- CYP3A4 protein affects the metabolism of the compound (PMID 16581944, 16855053)
- CYP3A4 protein results in increased susceptibility to the compound (PMID 20507880)
- [the compound co-treated with Atrazine] results in increased expression of CYP3A4 mRNA (PMID 24343343)
- [the compound co-treated with Chlorpyrifos co-treated with Atrazine] results in increased expression of CYP3A4 mRNA (PMID 24343343)
- [the compound co-treated with Chlorpyrifos] results in increased expression of CYP3A4 mRNA (PMID 24343343)
- [the compound co-treated with Methoxychlor] results in increased activity of CYP3A4 protein (PMID 24832206)
- [the compound co-treated with NR1I2 protein] results in increased expression of CYP3A4 mRNA (PMID 20361990)
- the compound promotes the reaction [Methoxychlor results in increased expression of CYP3A4 mRNA] (PMID 24832206)
- the compound promotes the reaction [NR1I2 protein results in increased expression of CYP3A4 mRNA] (PMID 12417264)
- ESR1 mRNA promotes the reaction [the compound results in increased expression of CYP3A4 mRNA] (PMID 28673560)
- Ketoconazole inhibits the reaction [CYP3A4 protein affects the metabolism of the compound] (PMID 16855053)
- Ketoconazole inhibits the reaction [CYP3A4 protein results in increased susceptibility to the compound] (PMID 20507880)
- Methoxychlor promotes the reaction [the compound results in increased expression of CYP3A4 mRNA] (PMID 24832206)
- CYP3A5 protein affects the metabolism of the compound (PMID 16581944)
- [the compound co-treated with Tetrachlorodibenzodioxin] results in decreased expression of CYP7A1 mRNA (PMID 26159488)
- [the compound co-treated with Tetrachlorodibenzodioxin] results in decreased expression of DAB1 mRNA (PMID 26159488)
- [the compound co-treated with Tetrachlorodibenzodioxin] results in increased expression of DCLK1 mRNA (PMID 26159488)
- [the compound co-treated with Tetrachlorodibenzodioxin] results in decreased expression of DGAT2 mRNA (PMID 26159488)
- [the compound co-treated with Tetrachlorodibenzodioxin] results in increased expression of DTL mRNA (PMID 26159488)
- [the compound co-treated with Tetrachlorodibenzodioxin] results in increased expression of E2F7 mRNA (PMID 26159488)
- 2-(2-amino-3-methoxyphenyl)-4H-1-benzopyran-4-one inhibits the reaction [[the compound affects the activity of ESR1 protein] promotes the reaction [LIF protein results in increased activity of STAT3 protein]] (PMID 14975756)
- [the compound affects the activity of ESR1 protein] promotes the reaction [LIF protein results in increased activity of STAT3 protein] (PMID 14975756)
- the compound binds to and results in increased activity of ESR1 protein (PMID 10397250, 10774817, 16626760)
- the compound inhibits the reaction [Estradiol binds to ESR1 protein] (PMID 14579009)
- the compound promotes the reaction [ESR1 protein results in increased abundance of Glucose] (PMID 31520823)
- the compound promotes the reaction [ESR1 protein results in increased expression of G6PC1 mRNA] (PMID 31520823)
- ESR1 protein inhibits the reaction [the compound results in increased expression of GREB1 mRNA] (PMID 23384675)
- ESR1 protein inhibits the reaction [the compound results in increased expression of TFF1 mRNA] (PMID 23384675)
- Tamoxifen inhibits the reaction [[the compound affects the activity of ESR1 protein] promotes the reaction [LIF protein results in increased activity of STAT3 protein]] (PMID 14975756)
- [the compound affects the activity of ESR2 protein] promotes the reaction [LIF protein results in increased activity of STAT3 protein] (PMID 14975756)
- the compound binds to and results in decreased activity of ESR2 protein (PMID 16626760)
- the compound promotes the reaction [Estradiol results in increased expression of ESR2 mRNA] (PMID 15261991)
- [the compound co-treated with Tetrachlorodibenzodioxin] results in increased expression of EXO1 mRNA (PMID 26159488)
- [the compound co-treated with Tetrachlorodibenzodioxin] results in increased expression of EXO1 protein (PMID 36753968)
- the compound results in increased expression of and results in increased activity of EZH2 protein (PMID 29054638)
- [the compound co-treated with Tetrachlorodibenzodioxin] results in increased expression of FAM111B mRNA (PMID 26159488)
- Tetrachlorodibenzodioxin inhibits the reaction [the compound results in decreased expression of FAM99A mRNA] (PMID 26159488)
- 2-morpholin-4-yl-6-thianthren-1-yl-pyran-4-one inhibits the reaction [the compound affects the expression of FANCD2 mRNA] (PMID 29705383)
- [the compound co-treated with Tetrachlorodibenzodioxin] results in increased expression of FBXW10 mRNA (PMID 26159488)
- [the compound co-treated with Tetrachlorodibenzodioxin] results in increased expression of FBXW10B mRNA (PMID 26159488)
- LY2109761 inhibits the reaction [the compound results in increased expression of FN1 protein] (PMID 32413665)
- [the compound co-treated with Tetrachlorodibenzodioxin] results in decreased expression of FOLH1 mRNA (PMID 26159488)
- [the compound co-treated with Tetrachlorodibenzodioxin] results in decreased expression of FOLH1B mRNA (PMID 26159488)
- [the compound co-treated with Tetrachlorodibenzodioxin] results in decreased expression of G6PC1 mRNA (PMID 26159488)
- [the compound co-treated with Tetrachlorodibenzodioxin] results in decreased expression of G6PC1 protein (PMID 26159488)
- the compound promotes the reaction [Tetrachlorodibenzodioxin results in decreased expression of G6PC1 mRNA] (PMID 31520823)
- the compound promotes the reaction [Tetrachlorodibenzodioxin results in decreased expression of G6PC1 protein] (PMID 26159488)
- Tetrachlorodibenzodioxin promotes the reaction [the compound results in decreased expression of G6PC1 mRNA] (PMID 31520823)
- [the compound co-treated with Tetrachlorodibenzodioxin] results in increased expression of G6PC2 mRNA (PMID 26159488)
- the compound inhibits the reaction [1-(4-ethynylphenyl)-4-propyl-2,6,7-trioxabicyclo(2.2.2)octane binds to GABRB3 protein] (PMID 11312652)
- Tetrachlorodibenzodioxin inhibits the reaction [the compound results in decreased expression of GARIN2 mRNA] (PMID 26159488)
- [the compound co-treated with Tetrachlorodibenzodioxin] results in increased expression of GDF15 mRNA (PMID 26159488)
- the compound inhibits the reaction [Tetrachlorodibenzodioxin results in decreased expression of GHR mRNA] (PMID 26159488)
- [the compound co-treated with Tetrachlorodibenzodioxin] results in decreased expression of GLYAT mRNA (PMID 26159488)
- [the compound co-treated with Tetrachlorodibenzodioxin] results in decreased expression of GLYATL1 mRNA (PMID 26159488)
- [the compound co-treated with Tetrachlorodibenzodioxin] results in decreased expression of GNMT mRNA (PMID 26159488)
- [the compound co-treated with Tetrachlorodibenzodioxin] results in increased expression of GPRC5B mRNA (PMID 26159488)
- [the compound co-treated with Tetrachlorodibenzodioxin] results in increased expression of GPX2 mRNA (PMID 26159488)
- the compound inhibits the reaction [Tetrachlorodibenzodioxin results in decreased expression of GYS2 mRNA] (PMID 26159488)
- the compound inhibits the reaction [Tetrachlorodibenzodioxin results in decreased expression of GZMK mRNA] (PMID 26159488)
- [the compound co-treated with Tetrachlorodibenzodioxin] results in increased expression of H3C1 mRNA (PMID 26159488)
- [the compound co-treated with Tetrachlorodibenzodioxin] results in increased expression of H3C2 mRNA (PMID 26159488)
- [the compound co-treated with Tetrachlorodibenzodioxin] results in decreased expression of HAO2 mRNA (PMID 26159488)
- [the compound co-treated with Tetrachlorodibenzodioxin] results in decreased expression of HJV mRNA (PMID 26159488)
- [the compound co-treated with Tetrachlorodibenzodioxin] results in increased expression of HK2 protein (PMID 36753968)
- the compound inhibits the reaction [Tetrachlorodibenzodioxin results in increased expression of HK2 mRNA] (PMID 26159488)
- [the compound co-treated with Tetrachlorodibenzodioxin] results in decreased expression of HMGCS2 mRNA (PMID 26159488)
- [the compound co-treated with Tetrachlorodibenzodioxin] results in decreased expression of HNF1A-AS1 mRNA (PMID 26159488)
- [the compound co-treated with Tetrachlorodibenzodioxin] results in decreased expression of HRG mRNA (PMID 26159488)
- [the compound co-treated with Tetrachlorodibenzodioxin] results in decreased expression of HSD17B6 mRNA (PMID 26159488)
- [the compound co-treated with Tetrachlorodibenzodioxin] results in decreased expression of HSD3B1 mRNA (PMID 26159488)
- MIR22 mRNA affects the reaction [the compound results in increased expression of IL6 mRNA] (PMID 28161397)
- the compound inhibits the reaction [Tetrachlorodibenzodioxin results in decreased expression of KCNB1 mRNA] (PMID 26159488)
- [the compound co-treated with Tetrachlorodibenzodioxin] results in increased expression of KIAA0930 mRNA (PMID 26159488)
- the compound inhibits the reaction [Tetrachlorodibenzodioxin results in increased expression of KRTAP21-1 mRNA] (PMID 26159488)
- [the compound co-treated with LIF protein] results in increased phosphorylation of MAPK1 protein (PMID 14975756)
- [the compound co-treated with LIF protein] results in increased phosphorylation of MAPK3 protein (PMID 14975756)
- the compound promotes the reaction [LIF protein results in increased activity of STAT3 protein] (PMID 14975756)

Compound: Endosulfan (MeSH D004726)
